Organism: Homo sapiens
Source: miRTarBase
Content: experimentally tested microRNA to target interactions; genes are those of the organism named

Repressed targets with strong evidence (3):
- PTEN (phosphatase and tensin homolog): Luciferase reporter assay, qRT-PCR, Western blot; PMID 26045065
- CXCR4 (C-X-C motif chemokine receptor 4): Luciferase reporter assay, qRT-PCR, Western blot; PMID 25955111
- DPYD (dihydropyrimidine dehydrogenase): GFP reporter assay, qRT-PCR, Western blot; PMID 25873402

Weak evidence from HITS-CLIP, PMID 19536157 (2):
MSR1, NDUFAF7

Weak evidence from HITS-CLIP, PMID 23313552 (2):
RNF115, SCD

Weak evidence from HITS-CLIP, PMID 23824327 (3):
- CCDC149 (coiled-coil domain containing 149)
- SRGAP2 (SLIT-ROBO Rho GTPase activating protein 2)
- TECPR2 (tectonin beta-propeller repeat containing 2)

Weak evidence from HITS-CLIP, PMID 27418678 (1):
POU2F2

Weak evidence from PAR-CLIP, PMID 20371350 (3):
BLTP3A, GNA13, QRFPR

Weak evidence from PAR-CLIP, PMID 21572407 (3):
- GLRX5 (glutaredoxin 5)
- RRM2 (ribonucleotide reductase regulatory subunit M2)
- ZNF850 (zinc finger protein 850)

Weak evidence from PAR-CLIP, PMID 22012620 (2):
- GTPBP10 (GTP binding protein 10)
- MYO10 (myosin X)

Weak evidence from PAR-CLIP, PMID 23446348 (3):
- RPL41 (ribosomal protein L41)
- STRIP2 (striatin interacting protein 2)
- H1-0 (H1.0 linker histone)

Weak evidence from PAR-CLIP, PMID 23592263 (4):
ALDH9A1 CREBRF PITPNM3 TET3

Weak evidence from PAR-CLIP, PMID 26701625 (1):
EIF2S3

Weak evidence from PAR-CLIP, PMID 27292025 (1):
- RPL13A (ribosomal protein L13a)

microRNA: hsa-miR-494-5p
